Reactions of EC class 1.13.11 outside named pathways (BKMS-react)

1. 3-hydroxy-1H-quinolin-4-one + O2 = N-formylanthranilate + CO
   enzyme: 3-hydroxy-4-oxoquinoline 2,4-dioxygenase (EC 1.13.11.47); 3-hydroxy-2-methylquinolin-4-one 2,4-dioxygenase (EC 1.13.11.48)
   note: natural substrates
   ids: KEGG R04915,R05719; MetaCyc 1.13.11.47-RXN; SABIO-RK 5313; BRENDA BR22597
2. 3-hydroxy-2-methyl-1H-quinolin-4-one + O2 = N-acetylanthranilate + CO
   enzyme: 3-hydroxy-4-oxoquinoline 2,4-dioxygenase (EC 1.13.11.47); 3-hydroxy-2-methylquinolin-4-one 2,4-dioxygenase (EC 1.13.11.48)
   note: natural substrates
   ids: KEGG R05155,R05720; MetaCyc 1.13.11.48-RXN; BRENDA BR29130
3. 5-amino-4-chloro-2-(2,3-dihydroxyphenyl)-3(2H)-pyridazinone + O2 = 5-amino-4-chloro-2-(2-hydroxymuconoyl)-3(2H)-pyridazinone
   enzyme: chloridazon-catechol dioxygenase (EC 1.13.11.36)
   note: natural substrates
   ids: KEGG R04602; MetaCyc CHLORIDAZON-CATECHOL-DIOXYGENASE-RXN; BRENDA BR40474
4. 2,3-dihydroxybenzoate + O2 = 2-carboxy-cis,cis-muconate
   enzyme: 2,3-dihydroxybenzoate 2,3-dioxygenase (EC 1.13.11.28)
   note: natural substrates
   ids: KEGG R01506; MetaCyc 1.13.11.28-RXN; BRENDA BR40478
5. Peptide tryptophan + Oxygen <=> Peptide formylkynurenine
   enzyme: peptide-tryptophan 2,3-dioxygenase (EC 1.13.11.26)
   note: natural substrates, protein
   ids: KEGG R04032; MetaCyc PEPTIDE-TRYPTOPHAN-23-DIOXYGENASE-RXN; BRENDA BR40479
6. 1,2-bis(4-hydroxy-3-methoxyphenyl)ethylene + O2 = 2 vanillin
   enzyme: lignostilbene alphabeta-dioxygenase (EC 1.13.11.43)
   note: natural substrates
   ids: KEGG R00043; MetaCyc LIGNOSTILBENE-ALPHA-BETA-DIOXYGENASE-RXN; BRENDA BR40523
7. pentane-2,4-dione + O2 = acetate + 2-oxopropanal
   enzyme: acetylacetone-cleaving enzyme (EC 1.13.11.50)
   note: natural substrates
   ids: KEGG R07183; MetaCyc RXN-12017; BRENDA BR47366
8. a 9-cis-epoxycarotenoid + O2 = 2-cis,4-trans-xanthoxin + a 12'-apo-carotenal
   enzyme: 9-cis-epoxycarotenoid dioxygenase (EC 1.13.11.51)
   note: natural substrates
   ids: MetaCyc RXN-7973; BRENDA BR48572
9. D-tryptophan + O2 = N-formyl-D-kynurenine
   enzyme: tryptophan 2,3-dioxygenase (EC 1.13.11.11); indoleamine 2,3-dioxygenase (EC 1.13.11.52)
   note: natural substrates
   ids: KEGG R07362; MetaCyc RXN-8664; SABIO-RK 8594; BRENDA BR48657
10. all-trans-8'-apo-beta-carotenal + O2 = all-trans-retinal + (2E,4E,6E)-2,6-dimethylocta-2,4,6-trienedial
   enzyme: all-trans-8'-apo-beta-carotenal 15,15'-oxygenase (EC 1.13.11.75)
   note: natural substrates
   ids: MetaCyc RXN-11783; SABIO-RK 13172; BRENDA BR49272
11. alpha-linolenate + O2 = (9R,10E,12Z,15Z)-9-hydroperoxyoctadeca-10,12,15-trienoate
   enzyme: linolenate 9R-lipoxygenase (EC 1.13.11.61)
   note: natural substrates
   ids: MetaCyc RXN-12759; BRENDA BR49861
12. linoleate + O2 = (8E,10R,12Z)-10-hydroperoxy-8,12-octadecadienoate
   enzyme: linoleate 10R-lipoxygenase (EC 1.13.11.62)
   note: natural substrates
   ids: MetaCyc RXN-12761; SABIO-RK 15014; BRENDA BR49862
13. 5-nitrosalicylate + O2 = 2-oxo-3-(5-oxofuran-2-ylidene)propanoate + nitrite
   enzyme: 5-nitrosalicylate dioxygenase (EC 1.13.11.64)
   note: natural substrates
   ids: MetaCyc RXN-13370; BRENDA BR50156
14. oleate + O2 = (8E,10S)-10-hydroperoxyoctadeca-8-enoate
   enzyme: oleate 10S-lipoxygenase (EC 1.13.11.77)
   note: natural substrates
   ids: MetaCyc RXN-14923; BRENDA BR50783
15. linoleate + O2 = (8E,10S,12Z)-10-hydroperoxyoctadeca-8,12-dienoate
   enzyme: oleate 10S-lipoxygenase (EC 1.13.11.77)
   note: natural substrates
   ids: MetaCyc RXN-14925; BRENDA BR50784
16. alpha-linolenate + O2 = (8E,10S,12Z,15Z)-10-hydroperoxyoctadeca-8,12,15-trienoate
   enzyme: oleate 10S-lipoxygenase (EC 1.13.11.77)
   note: natural substrates
   ids: MetaCyc RXN-14926; BRENDA BR50785
17. 7,8-dihydroneopterin + O2 = 7,8-dihydroxanthopterin + formate + glycolaldehyde
   enzyme: 7,8-dihydroneopterin oxygenase (EC 1.13.11.81)
   note: natural substrates
   ids: MetaCyc RXN-16480; BRENDA BR51490
18. 8'-apo-beta-carotenal + O2 = 13-apo-beta-carotenone + 2,6-dimethyldeca-2,4,6,8-tetraenedial
   enzyme: 8'-apo-carotenoid 13,14-cleaving dioxygenase (EC 1.13.11.82)
   note: natural substrates
   ids: MetaCyc RXN-14333; BRENDA BR51491
19. 5-aminosalicylate + O2 = (2Z,4E)-4-amino-6-oxohepta-2,4-dienedioate
   enzyme: 5-aminosalicylate 1,2-dioxygenase (EC 1.13.11.86)
   note: natural substrates
   ids: MetaCyc RXN-19523; BRENDA BR52455
20. isoeugenol + O2 = vanillin + acetaldehyde
   enzyme: isoeugenol monooxygenase (EC 1.13.11.88)
   note: natural substrates
   ids: MetaCyc RXN-20092; BRENDA BR52665
21. 4-hydroxyphenylpyruvate + O2 = 4-hydroxymandelate + CO2
   enzyme: 4-hydroxymandelate synthase (EC 1.13.11.46)
   note: natural substrates
   ids: KEGG R05778; MetaCyc 1.13.11.46-RXN; SABIO-RK 5370; BRENDA BS186662
22. 11-(11S)-hydroperoxy-(9Z,12Z)-octadecadienoic acid = 13-(13R)-hydroperoxy-(9Z,11E)-octadecadienoic acid
   enzyme: linoleate 11-lipoxygenase (EC 1.13.11.45)
   note: See |FRAME: EC-1.13.11.45|.; natural substrates
   ids: MetaCyc RXN-21284; SABIO-RK 15206; BRENDA BS371533
23. salicylate + O2 = 2-oxohepta-3,5-dienedioic acid
   enzyme:  (EC 1.13.11); gentisate 1,2-dioxygenase (EC 1.13.11.4)
   note: natural substrates
   ids: MetaCyc RXN-11748; BRENDA BS406638
24. linoleate + O2 = (9R,10E,12Z)-9-hydroperoxy-10,12-octadecadienoate
   enzyme:  (EC 1.13.11); linolenate 9R-lipoxygenase (EC 1.13.11.61)
   note: natural substrates
   ids: MetaCyc RXN-23026; BRENDA BS415667
25. beta,beta-carotene + O2 = all-trans-retinal + 11-cis-retinal
   enzyme: carotenoid isomerooxygenase (EC 1.13.11.65)
   note: natural substrates
   ids: MetaCyc RXN-13364; BRENDA BS420370
26. (R)-1-hydroxyethylphosphonic acid + O2 = acetate + phosphate
   enzyme: (hydroxymethyl)phosphonate dioxygenase (EC 1.13.11.89)
   note: natural substrates
   ids: MetaCyc RXN-20742; BRENDA BS449122
27. 8'-apo-beta-carotenol + O2 = 14'-apo-beta-carotenal + 7-hydroxy-6-methylhepta-3,5-dienal
   enzyme: 8'-apo-beta-carotenoid 14',13'-cleaving dioxygenase (EC 1.13.11.67)
   note: natural substrates
   ids: KEGG R08889; BRENDA BR29132
28. arachidonate + O2 = leukotriene A4 + H2O
   enzyme: arachidonate 12-lipoxygenase (EC 1.13.11.31); arachidonate 5-lipoxygenase (EC 1.13.11.34)
   note: two-step reaction (R01595+R03058); natural substrates
   ids: KEGG R08527; SABIO-RK 14177; BRENDA BR50346
29. (2-amino-1-hydroxyethyl)phosphonate + O2 = glycine + phosphate
   enzyme: 2-amino-1-hydroxyethylphosphonate dioxygenase (glycine-forming) (EC 1.13.11.78)
   note: natural substrates
   ids: BRENDA BR51025
30. [(1R)-1-Hydroxy-2-(trimethylamino)ethyl]phosphonate + Oxygen <=> Betaine + Orthophosphate
   enzyme: [1-hydroxy-2-(trimethylamino)ethyl]phosphonate dioxygenase (glycine-betaine-forming) (EC 1.13.11.90)
   note: natural substrates
   ids: BRENDA BR53065
31. 2,5-dihydroxypyridine + O2 + H2O = maleamate + formate
   enzyme: 2,5-dihydroxypyridine 5,6-dioxygenase (EC 1.13.11.9)
   note: see R09125+R09126; natural substrates
   ids: KEGG R03204; BRENDA BS261072
32. linolenic acid + O2 = (2R)-2-hydroperoxy-(9Z,12Z,15Z)-octadeca-9,12,15-trienoic acid
   enzyme: fatty acid alpha-dioxygenase (EC 1.13.11.92)
   note: natural substrates
   ids: BRENDA BS459787
33. Gallate + Oxygen <=> (1E,3E)-4-Hydroxybuta-1,3-diene-1,2,4-tricarboxylate
   enzyme: gallate dioxygenase (EC 1.13.11.57); protocatechuate 4,5-dioxygenase (EC 1.13.11.8)
   note: natural substrates
   ids: KEGG R03550
34. 2,3-Dihydroxy 1,1,1-Trichloro-2,2-bis(4'-chlorophenyl)ethane + Oxygen <=> 6-Oxo-2-hydroxy-7-(4'-chlorophenyl)-3,8,8,8-tetrachloroocta-2E,4E-dienoate
   enzyme:  (EC 1.13.11)
   note: 2,3-dihydroxy DDT 1,2-dioxygenase; natural substrates
   ids: KEGG R05257
35. 8'-apo-beta-carotenol + dioxygen = 14'-apo-beta-carotenal + (3E,5E)-7-hydroxy-6-methylhepta-3,5-dien-2-one
   enzyme: 8'-apo-beta-carotenoid 14',13'-cleaving dioxygenase (EC 1.13.11.67)
   note: natural substrates
   ids: MetaCyc 1.13.12.12-RXN
36. 3-chloro-5-fluorocatechol + dioxygen = 2-chloro-4-fluoromuconate + H+
   enzyme:  (EC 1.13.11.M6)
   note: natural substrates
   ids: MetaCyc RXN-10119
37. 3-chloro-6-fluorocatechol + dioxygen = 4-chloro-2-fluoromuconate + H+
   enzyme:  (EC 1.13.11.M6)
   note: natural substrates
   ids: MetaCyc RXN-10120
38. 5-chloro-3-fluorocatechol + dioxygen = 4-chloro-2-fluoromuconate + H+
   enzyme:  (EC 1.13.11.M6)
   note: natural substrates
   ids: MetaCyc RXN-10121
39. ceramide EOS + dioxygen = 9R-HPODE-esterified omega-hydroxyacyl-sphingosine
   enzyme: linolenate 9R-lipoxygenase (EC 1.13.11.61)
   note: In cyanobacteria the enzyme is involved in oxylipin biosynthesis. The enzyme also converts |FRAME: LINOLEIC_ACID| to |FRAME: CPD-13768|.; natural substrates, generic
   ids: MetaCyc RXN-12760
40. trans-neoxanthin + dioxygen = 2-trans,4-trans-xanthoxin + (3S,5R,6R)-3,5-dihydroxy-6,7-didehydro-5,6-dihydro-12'-apo-beta-caroten-12'-al
   enzyme:  (EC 1.13.11)
   note: This activity has been proposed based on stable isotope studies, but the enzyme has not been characterized |CITS: [16668451]|.; natural substrates
   ids: MetaCyc RXN-13419
41. 4-methyl-2-oxopentanoate + dioxygen = 3-hydroxy-3-methylbutanoate + CO2
   enzyme:  (EC 1.13.11)
   note: natural substrates
   ids: MetaCyc RXN-13640
42. 4-bromo-2,3-dihydroxydiphenyl ether + dioxygen = (2Z,4E)-2-hydroxy-6-oxo-(4-bromophenoxy)-hexa-2,4-dienoate + H+
   enzyme: biphenyl-2,3-diol 1,2-dioxygenase (EC 1.13.11.39)
   note: natural substrates
   ids: MetaCyc RXN-17344
43. hydroxyquinol + dioxygen = 2,4,6-trioxohexanoate + H+
   enzyme:  (EC 1.13.11.M3)
   note: natural substrates
   ids: MetaCyc RXN-17560
44. 2,3-dihydroxy-4-toluate + dioxygen = 2-hydroxy-3-carboxy-6-oxo-hepta-2,4-dienoate + H+
   enzyme:  (EC 1.13.11.M5)
   note: natural substrates
   ids: MetaCyc RXN-18110
45. 2,3-dihydroxy-4-methoxybenzoate + dioxygen = 2-hydroxy-3-carboxy-6-methoxy-hexa-2,4-dienoate + H+
   enzyme:  (EC 1.13.11.M5)
   note: natural substrates
   ids: MetaCyc RXN-18111
46. 3-chlorocatechol + H2O + dioxygen = (2Z,4E)-2-hydroxyhexa-2,4-dienedioate + chloride + H+
   enzyme:  (EC 1.13.11.M11)
   note: natural substrates
   ids: MetaCyc RXN-19956
47. nitarsone (III) + dioxygen + reduced two electron carrier = arsenous acid + 4-nitrocyclohexa-2,5-dien-1-one + oxidized electron carrier
   enzyme:  (EC 1.13.11.M19)
   note: The product of this reaction was reported to be 2-nitrohydroquinone |CITS: [28936873]|. However, for the reaction to be balanced, the immediate product of the enzyme must be |FRAME: CPD-22661|.; natural substrates, generic
   ids: MetaCyc RXN-22370
48. (4-aminophenyl)arsonous acid + dioxygen + reduced two electron carrier = arsenous acid + 4-aminocyclohexa-2,5-dien-1-one + oxidized electron carrier
   enzyme:  (EC 1.13.11.M19)
   note: The product of this reaction was reported to be 2-nitrohydroquinone |CITS: [28936873]|. However, for the reaction to be balanced, the immediate product of the enzyme must be |FRAME: CPD-22661|.; natural substrates, generic
   ids: MetaCyc RXN-22371
49. 2-(dihydroxyarsanyl)acetate + dioxygen + reduced two electron carrier = arsenous acid + glycolate + oxidized electron carrier
   enzyme:  (EC 1.13.11.M19)
   note: This reaction has not been described in the literature. It may provide an explanation for the observation of a bacterium growing with |FRAME: CPD-762| as its carbon source |CITS: [7711909]|, provided |FRAME: CPD-762| was reduced to |FRAME: CPD-24380| prior to the C-As bond cleavage.; natural substrates, generic
   ids: MetaCyc RXN-22390
50. 7S-hydroxy-(4Z,8E,10Z,13Z,16Z,19Z)-docosahexaenoate + dioxygen = (7S,17S)-HHpDHA
   enzyme: arachidonate 15-lipoxygenase (EC 1.13.11.33)
   note: natural substrates
   ids: MetaCyc RXN-23027
51. 2,2,3,4'-tetrahydroxybiphenyl + dioxygen = 2-hydroxy-6-oxo-6-(2,4-dihydroxyphenyl)-hexa-2,4-dienoate + H+
   enzyme:  (EC 1.13.11)
   note: natural substrates
   ids: MetaCyc RXN-23305
52. 9-cis-violaxanthin + dioxygen = 5,6-epoxy-3-hydroxy-9-apo-beta-caroten-9-one + 5,6-epoxy-3-hydroxy-12'-apo-beta-caroten-12'-al
   enzyme: carotenoid-9',10'-cleaving dioxygenase (EC 1.13.11.71)
   note: natural substrates
   ids: MetaCyc RXN-7891
53. 5,6-epoxy-3-hydroxy-12'-apo-beta-caroten-12'-al + dioxygen = 5,6-epoxy-3-hydroxy-9-apo-beta-caroten-9-one + 4,9-dimethyldodeca-2,4,6,8,10-pentaene-1,12-dial
   enzyme: carotenoid-9',10'-cleaving dioxygenase (EC 1.13.11.71)
   note: natural substrates
   ids: MetaCyc RXN-7892
54. 9'-cis-neoxanthin + dioxygen = grasshopper ketone + 5,6-epoxy-3-hydroxy-12'-apo-beta-caroten-12'-al
   enzyme: carotenoid-9',10'-cleaving dioxygenase (EC 1.13.11.71)
   note: natural substrates
   ids: MetaCyc RXN-7893
55. 9'-cis-neoxanthin + dioxygen = 5,6-epoxy-3-hydroxy-9-apo-beta-caroten-9-one + 3,5-dihydroxy-6,7-didehydro-12'-apo-beta-caroten-12'-al
   enzyme: carotenoid-9',10'-cleaving dioxygenase (EC 1.13.11.71)
   note: natural substrates
   ids: MetaCyc RXN-7894
56. 3,5-dihydroxy-6,7-didehydro-12'-apo-beta-caroten-12'-al + dioxygen = grasshopper ketone + 4,9-dimethyldodeca-2,4,6,8,10-pentaene-1,12-dial
   enzyme: carotenoid-9',10'-cleaving dioxygenase (EC 1.13.11.71)
   note: natural substrates
   ids: MetaCyc RXN-7895
57. 8'-apo-beta-carotenal + dioxygen = beta-ionone + 8,10-diapocarotene-8,10-dial
   enzyme: carotenoid-9',10'-cleaving dioxygenase (EC 1.13.11.71)
   note: natural substrates
   ids: MetaCyc RXN-7897
58. (9Z,12Z,15Z)-octadeca-9,12,15-trienoic acid + O2 = (9R,10E,12Z,15Z)-9-hydroperoxyoctadeca-10,12,15-trienoic acid + (9Z,12Z,15Z)-9-hydroxy-10-oxooctadeca-12,15-dienoic acid
   enzyme: linoleate 9/13-lipoxygenase (EC 1.13.11.B6)
   note: natural substrates
   ids: BRENDA BS424407
59. zeaxanthin + O2 = 3-hydroxy-beta-apo-10'-carotenal + 3-hydroxy-beta-ionone
   enzyme: carotenoid-9',10'-cleaving dioxygenase (EC 1.13.11.71)
   note: natural substrates
   ids: BRENDA BS442596
60. arachidonate methyl ester + O2 = (5Z,8Z,10E,14Z)-(12R)-12-hydroperoxyeicosa-5,8,10,14-tetraenoate methyl ester
   enzyme: arachidonate 12-lipoxygenase (EC 1.13.11.31)
   note: natural substrates
   ids: BRENDA BS394705
61. linoleate + O2 = (8R,10E,12Z)-8-hydroperoxy-10,12-octadecadienoate
   enzyme: linoleate 8R-lipoxygenase (EC 1.13.11.60)
   note: natural substrates
   ids: BRENDA BS415665
62. 3-chloro-5-methylcatechol + O2 = 2-chloro-4-methylhexa-2,4-dienedioate
   enzyme: catechol 1,2-dioxygenase (EC 1.13.11.1)
   note: natural substrates
   ids: BRENDA BS417852
63. 4-methylcatechol + O2 = 3-methylhexa-2,4-dienedioate
   enzyme: catechol 1,2-dioxygenase (EC 1.13.11.1)
   note: natural substrates
   ids: BRENDA BS417861
64. 1-hydroxy-2-naphthoic acid + O2 = 2-carboxybenzylpyruvic acid
   enzyme: 1-hydroxy-2-naphthoate 1,2-dioxygenase (EC 1.13.11.38)
   note: natural substrates
   ids: BRENDA BS406985
65. (R)-(2-amino-1-hydroxyethyl)phosphonate + O2 = glycine + phosphate
   enzyme: 2-amino-1-hydroxyethylphosphonate dioxygenase (glycine-forming) (EC 1.13.11.78)
   note: natural substrates
   ids: BRENDA BS461421
66. all-cis-9,12-octadecadienoic acid + O2 = 9-hydroxy-10-oxo-12Z-octadecenoic acid
   enzyme: linoleate 9/13-lipoxygenase (EC 1.13.11.B6)
   note: natural substrates
   ids: BRENDA BS424635
67. 2-amino-3-hydroxybenzoic acid + O2 = 2,3-pyridinedicarboxylic acid + H2O
   enzyme: 3-hydroxyanthranilate 3,4-dioxygenase (EC 1.13.11.6)
   note: natural substrates
   ids: BRENDA BS402329
68. rubber latex + O2 = (4Z,8Z)-4,8-dimethyl-12-oxotrideca-4,8-dienal
   enzyme: exo-cleaving rubber dioxygenase (EC 1.13.11.85); endo-cleaving rubber dioxygenase (EC 1.13.11.87)
   note: natural substrates, generic
   ids: BRENDA BS444399
69. oleate + O2 = (9Z)-7,8-dihydroxyoctadeca-9-enoic acid
   enzyme: linoleate 8R-lipoxygenase (EC 1.13.11.60)
   note: natural substrates
   ids: BRENDA BS444384
70. arachidonic acid + O2 = 5-hydroperoxyeicosatetraenoic acid
   enzyme: arachidonate 5-lipoxygenase (EC 1.13.11.34)
   note: natural substrates
   ids: BRENDA BS394707
71. leukotriene A4 + O2 = lipoxin A4
   enzyme: arachidonate 12-lipoxygenase (EC 1.13.11.31)
   note: natural substrates
   ids: BRENDA BS440310
72. gamma-linolenic acid + O2 = (6Z,9R,10E,12Z)-9-hydroxy-octadeca-6,10,12-trienoic acid
   enzyme: linolenate 9R-lipoxygenase (EC 1.13.11.61)
   note: natural substrates
   ids: BRENDA BS440239
73. linoleic acid + O2 = (9R,10E,12Z)-9-hydroxy-octadeca-10,12-dienoic acid
   enzyme: linolenate 9R-lipoxygenase (EC 1.13.11.61)
   note: natural substrates
   ids: BRENDA BS440315
74. alpha-linolenic acid + O2 = (9R,10E,12Z,15Z)-9-hydroxy-10,12,15-octadecatrienoic acid
   enzyme: linolenate 9R-lipoxygenase (EC 1.13.11.61)
   note: natural substrates
   ids: BRENDA BS440146
75. alpha-linolenate + O2 = 13-hydroperoxyoctadeca-9,11,15-trienoate
   enzyme: linoleate 13S-lipoxygenase (EC 1.13.11.12)
   note: natural substrates
   ids: BRENDA BS440144
76. 4-hydroxyphenylpyruvate + O2 = homogentisate + CO2 + 4-hydroxyphenylacetate
   enzyme: 4-hydroxyphenylpyruvate dioxygenase (EC 1.13.11.27)
   note: natural substrates
   ids: BRENDA BS424581
77. 2,3-dihydroxybenzoate + O2 = CO2 + alpha-hydroxymuconic semialdehyde
   enzyme: 2,3-dihydroxybenzoate 3,4-dioxygenase (EC 1.13.11.14); 3,4-dihydroxyphenylacetate 2,3-dioxygenase (EC 1.13.11.15)
   note: natural substrates
   ids: BRENDA BS260699
78. 2 linoleate + 2 O2 = (10E,12Z)-9-hydroperoxy-10,12-octadecadienoate + (9Z,11E)-13-hydroperoxy-9,11-octadecadienoate
   enzyme: linoleate 9/13-lipoxygenase (EC 1.13.11.B6)
   note: natural substrates
   ids: BRENDA BR49246
79. linoleate + O2 = 9-hydroperoxy octadecadienoic acid + 13-hydroperoxy octadecadienoic acid
   enzyme: linoleate 13S-lipoxygenase (EC 1.13.11.12)
   note: natural substrates
   ids: BRENDA BS440313
80. 9-cis-zeaxanthin + O2 = 9-cis-3-hydroxy-beta-apo-10'-carotenal + 3-hydroxy-beta-ionone
   enzyme: 9-cis-beta-carotene 9',10'-cleaving dioxygenase (EC 1.13.11.68)
   note: natural substrates
   ids: BRENDA BS442235
81. linoleate + O2 = (9R,10E,12Z)-9-hydroperoxy-10,12-octadecadienoate + (9Z,11E,13R)-13-hydroperoxy-9,11-octadecadienoate
   enzyme: linoleate 9/13-lipoxygenase (EC 1.13.11.B6)
   note: natural substrates
   ids: BRENDA BS409759
82. (9Z,11S,12Z)-11-hydroperoxyoctadeca-9,12-dienoate + O2 = (9Z,11E, 13R)-13-hydroperoxyoctadeca-9,11-dienoate
   enzyme: linoleate 11-lipoxygenase (EC 1.13.11.45)
   note: natural substrates
   ids: BRENDA BS424405
83. 2 arachidonate + 2 O2 + 2 H+ = (5Z,8Z,10E,14Z)-(12S)-12-hydroperoxyeicosa-5,8,10,14-tetraenoate + (5Z,8Z,10E,14Z)-(12S)-12-hydroxyeicosa-5,8,10,14-tetraenoate + H2O
   enzyme: arachidonate 12-lipoxygenase (EC 1.13.11.31)
   note: natural substrates
   ids: BRENDA BS394703
84. 2 linoleate + 2 O2 = (9S,10E,12Z)-9-hydroperoxy-10,12-octadecadienoate + (9Z,11E,13S)-13-hydroperoxy-9,11-octadecadienoate
   enzyme: linoleate 9/13-lipoxygenase (EC 1.13.11.B6)
   note: natural substrates
   ids: BRENDA BR49247
85. alpha-linolenate + O2 = (9S,10E,12Z)-9-hydroperoxy-10,12-octadecadienoate
   enzyme: linoleate 9S-lipoxygenase (EC 1.13.11.58)
   note: natural substrates
   ids: BRENDA BS424649
86. linoleate = (7S,8S,9Z,12Z)-7,8-dihydroxyoctadeca-9,12-dienoate
   enzyme: linoleate 8R-lipoxygenase (EC 1.13.11.60)
   note: natural substrates
   ids: BRENDA BS444359
87. FMNH2 + NADH + H+ + O2 + alloxan = 5,6-dimethylbenzimidazole + D-erythrose 4-phosphate + NAD+ + dialuric acid
   enzyme: aerobic 5,6-dimethylbenzimidazole synthase (EC 1.13.11.79)
   note: natural substrates
   ids: BRENDA BS415642
88. FMNH2 + O2 = 5,6-dimethylbenzimidazole + D-erythrose 4-phosphate + dialiric acid + pyrimidinetrione + alloxan
   enzyme: aerobic 5,6-dimethylbenzimidazole synthase (EC 1.13.11.79)
   note: natural substrates
   ids: BRENDA BS461595
89. alpha-carotene + O2 = beta-apo-10'-carotenal + alpha-apo-10'-carotenal
   enzyme: carotenoid-9',10'-cleaving dioxygenase (EC 1.13.11.71)
   note: natural substrates
   ids: BRENDA BS442267
90. acetylacetone + O2 = acetate + 2-oxopentanal
   enzyme: acetylacetone-cleaving enzyme (EC 1.13.11.50)
   note: natural substrates
   ids: BRENDA BS413246
91. 9-cis-beta-apo-10'-carotenal + O2 = carlactone + omega-OH-(4-CH3)heptanal
   enzyme: carlactone synthase (EC 1.13.11.69)
   note: natural substrates
   ids: BRENDA BS461504
92. more = more
   enzyme: cysteamine dioxygenase (EC 1.13.11.19); chlorite O2-lyase (EC 1.13.11.49); indoleamine 2,3-dioxygenase (EC 1.13.11.52)
   note: natural substrates, generic
   ids: BRENDA BS1440
93. linoleate + O2 = 9-hydroperoxy-10,12-octadecadienoate + 13-hydroperoxy-9,11-octadecadienoate
   enzyme: linoleate 9/13-lipoxygenase (EC 1.13.11.B6)
   note: natural substrates
   ids: BRENDA BS440314
94. all-trans-8'-apocarotenol + O2 = all-trans-retinal + (2E,4E,6E)-8-hydroxy-2,6-dimethylocta-2,4,6-trienal
   enzyme: all-trans-8'-apo-beta-carotenal 15,15'-oxygenase (EC 1.13.11.75)
   note: natural substrates
   ids: BRENDA BS442261
95. all-trans-8'-apo-beta-carotenal + O2 = all-trans-retinal + 8'-hydroxy-15'-apocarotenal
   enzyme: all-trans-8'-apo-beta-carotenal 15,15'-oxygenase (EC 1.13.11.75)
   note: natural substrates
   ids: BRENDA BS461514
96. 3-chlorogentisate + O2 = 3-chloro-4-hydroxy-6-oxo-hepta-2,4-dienedioic acid
   enzyme: gentisate 1,2-dioxygenase (EC 1.13.11.4)
   note: natural substrates
   ids: BRENDA BS257919
97. 5-hydroperoxyeicosatetraenoic acid = leukotriene A4 + H2O
   enzyme: arachidonate 5-lipoxygenase (EC 1.13.11.34)
   note: natural substrates
   ids: BRENDA BS394667
98. 2 arachidonic acid + 2 O2 = 8-hydroxy,9-oxo-eicosa-5Z,11Z,14Z-trienoic acid + 9-oxo-[8,12-cis]-prosta-5Z,10,14Z-trienoic acid + H2O
   enzyme: arachidonate 8-lipoxygenase (EC 1.13.11.40)
   note: natural substrates
   ids: BRENDA BS288868
99. 2 arachidonate + 2 O2 + H+ = (5Z,8Z,11Z,13E)-(15S)-15-hydroperoxyeicosa-5,8,11,13-tetraenoate + (5Z,8Z,11Z,13E)-(15S)-15-hydroxyeicosa-5,8,11,13-tetraenoate + H2O
   enzyme: arachidonate 15-lipoxygenase (EC 1.13.11.33)
   note: natural substrates
   ids: BRENDA BS394704
100. (9Z,12Z)-octadeca-9,12-dienoic acid + O2 = (12Z)-9-hydroxy-10-oxo-12-octadecenoic acid
   enzyme: linoleate 9/13-lipoxygenase (EC 1.13.11.B6)
   note: natural substrates
   ids: BRENDA BS424406
101. alpha-linolenic acid + O2 = 13-S-hydroperoxyoctadeca-9, 11,15-trienoic acid
   enzyme: linoleate 13S-lipoxygenase (EC 1.13.11.12)
   note: natural substrates
   ids: BRENDA BS461519
102. linoleate + O2 = (9Z,11R,12Z)-11-hydroperoxyoctadeca-9,12-dienoate
   enzyme: linolenate 9R-lipoxygenase (EC 1.13.11.61)
   note: natural substrates
   ids: BRENDA BS440311
103. 5 sulfur + 2 O2 + 2 H2O + 4 H+ = sulfite + thiosulfate + 2 sulfide
   enzyme: persulfide dioxygenase (EC 1.13.11.18); sulfur oxygenase/reductase (EC 1.13.11.55)
   note: natural substrates
   ids: BRENDA BS375320
104. 4-vinylguaiacol + O2 = vanillin
   enzyme: carotenoid isomerooxygenase (EC 1.13.11.65)
   note: natural substrates
   ids: BRENDA BS461486
105. arachidonic acid + O2 = (5Z,8Z,12E,14E)-11,16-dihydroxy-5,8,12,14-eicosatetraenoic acid
   enzyme: 9,14-linoleate diol synthase (EC 1.13.11.B1)
   note: natural substrates
   ids: BRENDA BR48956